Malate synthase

Organism: Saccharomyces cerevisiae S288C

Subunits
Malate synthase 1, glyoxysomal (MLS1, UniProt P30952), EC 2.3.3.9. This isozyme is necessary for growth on acetate as sole C-source.
malate synthase 2 (DAL7, UniProt P21826), EC 2.3.3.9. This isozyme is involved in the degradation of allantoin (purine catabolism).

Reactions catalysed
Glyoxylic acid + Acetyl-CoA + Water => Coenzyme A + Hydrogen Ion + L-Malic acid